Relations of Homo sapiens LINC01098 in Comparative Toxicogenomics Database, through Pathway Commons

LINC01098 is affected by aflatoxin B1 [PMID 27153756, 30157460]; benzo[a]pyrene [PMID 27901495].